Reaction: GDP-mannose:heteroglycan 2-alpha-D-mannosyltransferase
KEGG reaction R03768

[Equation]
GDP-mannose + Heteroglycan <=> GDP + 2-alpha-D-Mannosylheteroglycan

[Compounds]
* GDP (C00035, C10H15N5O11P2)
* GDP-mannose (C00096, C16H25N5O16P2)
* Heteroglycan (C01923)
* 2-alpha-D-Mannosylheteroglycan (C04097)

[Substrate-product pairs]
* GDP / GDP-mannose (RC00005)

[Enzymes]
* heteroglycan alpha-mannosyltransferase (EC 2.4.1.48)

[Comment]
* also mannosylating at 3-position (see R03769)
